Slc2a4 (MGI:MGI:95758)
Organism: Mus musculus
Type: Gene Ontology causal activity model

Annotated activities:
- Slc2a4 has D-glucose transmembrane transporter activity [PMID 12097321]
- Slc2a4 has insulin-responsive D-glucose:proton symporter activity [PMID 7675081]
- Slc2a4 acts causally upstream of or within glucose import in response to insulin stimulus [PMID 26629404]
- Slc2a4 acts causally upstream of or within cellular response to insulin stimulus [PMID 18227281]
- Slc2a4 acts causally upstream of or within cellular response to tumor necrosis factor [PMID 1618860]
- Slc2a4 acts causally upstream of or within amylopectin biosynthetic process [PMID 14562105]
- Slc2a4 acts causally upstream of or within glucose homeostasis [GO_REF:0000008]
- Slc2a4 acts causally upstream of or within brown fat cell differentiation (results in acquisition of features of adipocyte) [PMID 18492766]
- Slc2a4 acts causally upstream of or within D-glucose transmembrane transport [PMID 7675081]
- Slc2a4 acts causally upstream of or within cellular response to osmotic stress [PMID 18227281]
- Slc2a4 has protein binding; input Stx16 [PMID 26629404]
- Slc2a4 has protein binding; input Tert; occurs in myoblast [PMID 24970747]
- Slc2a4 has protein binding; input Flot1; occurs in cell of skeletal muscle [PMID 16455755]
- Slc2a4 has protein binding; input Syngr2 [PMID 26629404]
- Slc2a4 has protein binding; input Trarg1 [PMID 26629404]
- Slc2a4 has protein binding; input Vamp3 [PMID 26629404]
Other statements:
- Slc2a4 (located in cytoplasmic vesicle membrane) [PMID 26629404]
- Slc2a4 (located in cytosol) [PMID 18511518]
- Slc2a4 (located in endosome (part of adipocyte)) [PMID 15247266]
- Slc2a4 (located in external side of plasma membrane) [GO_REF:0000008]
- Slc2a4 (located in extracellular exosome (part of reticulocyte)) [PMID 19724054]
- Slc2a4 (located in insulin-responsive compartment (part of adipocyte)) [PMID 18227281]
- Slc2a4 (located in insulin-responsive compartment) [PMID 12490950]
- Slc2a4 (located in membrane (part of cell of skeletal muscle)) [PMID 16455755]
- Slc2a4 (located in membrane raft) [PMID 18511518]
- Slc2a4 (located in membrane) [PMID 14562105]
- Slc2a4 (located in membrane) [PMID 23041416]
- Slc2a4 (located in perinuclear region of cytoplasm) [PMID 26629404]
- Slc2a4 (located in plasma membrane (part of adipocyte)) [PMID 15247266]
- Slc2a4 (located in plasma membrane) [PMID 17003038]
- Slc2a4 (located in sarcolemma (part of cell of skeletal muscle)) [PMID 16455755]
- Slc2a4 (located in trans-Golgi network transport vesicle) [PMID 17003038]
- Slc2a4 (located in vesicle membrane) [GO_REF:0000008]